# Ubiquitin-conjugating enzyme E2 D3 (gene UBE2D3, UniProt P61077, HMDBP00610, locus 4q24); also called Ubiquitin carrier protein D3, Ubiquitin-conjugating enzyme E2(17)KB 3, Ubiquitin-conjugating enzyme E2-17 kDa 3, Ubiquitin-protein ligase D3

Organism: Homo sapiens
Type: enzyme
EC: 2.3.2.23, 2.3.2.24
Location: Cell membrane; Peripheral membrane protein; Peripheral membrane protein; Endosome membrane
General function: Involved in acid-amino acid ligase activity
Specific function: Accepts ubiquitin from the E1 complex and catalyzes its covalent attachment to other proteins. In vitro catalyzes 'Lys-11'-, as well as 'Lys-48'-linked polyubiquitination. Cooperates with the E2 CDC34 and the SCF(FBXW11) E3 ligase complex for the polyubiquitination of NFKBIA leading to its subsequent proteasomal degradation. Acts as an initiator E2, priming the phosphorylated NFKBIA target at positions 'Lys-21' and/or 'Lys-22' with a monoubiquitin. Ubiquitin chain elongation is then performed by CDC34, building ubiquitin chains from the UBE2D3-primed NFKBIA-linked ubiquitin. Acts also as an initiator E2, in conjunction with RNF8, for the priming of PCNA. Monoubiquitination of PCNA, and its subsequent polyubiquitination, are essential events in the operation of the DNA damage tolerance (DDT) pathway that is activated after DNA damage caused by UV or chemical agents during S-phase. Associates with the BRCA1/BARD1 E3 ligase complex to perform ubiquitination at DNA damage sites following ionizing radiation leading to DNA repair. Targets DAPK3 for ubiquitination which influences promyelocytic leukemia protein nuclear body (PML-NB) formation in the nucleus. In conjunction with the MDM2 and TOPORS E3 ligases, functions ubiquitination of p53/TP53. Supports NRDP1-mediated ubiquitination and degradation of ERBB3 and of BRUCE which triggers apoptosis. In conjunction with the CBL E3 ligase, targets EGFR for polyubiquitination at the plasma membrane as well as during its internalization and transport on endosomes. In conjunction with the STUB1 E3 quality control E3 ligase, ubiquitinates unfolded proteins to catalyze their immediate destruction (By similarity).
Domains: UQ_con (PF00179)

## Reactions
Adenosine triphosphate + ubiquitin + protein lysine = Adenosine monophosphate + Pyrophosphate + protein N-ubiquityllysine (experimental data)

## Associated metabolites
Adenosine monophosphate; Pyrophosphate; Adenosine triphosphate; Phosphate

## Pathways
Protein processing in endoplasmic reticulum (map04141); protein ubiquitination; Ubiquitin mediated proteolysis (map04120)

## Gene Ontology
Biological process: protein monoubiquitination; DNA repair; innate immune response; apoptotic process; negative regulation of transcription from RNA polymerase II promoter; regulation of transcription from RNA polymerase II promoter in response to hypoxia; transcription initiation from RNA polymerase II promoter; negative regulation of type I interferon production; transforming growth factor beta receptor signaling pathway; protein K11-linked ubiquitination; proteasomal ubiquitin-dependent protein catabolic process; protein K48-linked ubiquitination; BMP signaling pathway
Cellular component: plasma membrane; nucleoplasm; endosome membrane; cytosol
Function: small conjugating protein ligase activity; ligase activity; ligase activity, forming carbon-nitrogen bonds; acid-amino acid ligase activity; catalytic activity
Molecular function: ubiquitin-protein ligase activity; ATP binding
Process: metabolic process; biological regulation; regulation of biological process; regulation of metabolic process; regulation of protein metabolic process; regulation of macromolecule metabolic process; protein modification process; macromolecule modification; macromolecule metabolic process; post-translational protein modification

## References
PMID 14702039, PMID 15815621, PMID 15489334, PMID 20061386, PMID 8530467, PMID 10329681, PMID 15280377, PMID 11743028, PMID 12646252, PMID 15247280, PMID 15496420, PMID 16628214, PMID 18515077, PMID 18948756, PMID 18508924, PMID 18851830, PMID 18284575, PMID 20347421, PMID 16543155